One subsystem of Kulyashov2020 - Genome-Scale Metabolic Model for Geobacillus icigianus (BioModels BIOMD0000001091), a genome-scale metabolic model of Geobacillus icigianus: 18 reactions and 44 genes.
The model assigns no subsystems; reactions are grouped by the KEGG pathway of their KEGG reaction, so a group may be only a fragment of its pathway.

reaction | equation | compartment | EC | gene rule | PMID
5-Amino-2-oxopentanoate:2-oxoglutarate aminotransferase | 2-Oxoglutarate + L-histidinol-phosphate <-> L-Glutamate + imidazole acetol-phosphate | cytosol | 2.6.1.9 | KFX32681.1 and EP10_12380 | -
N-Formimino-L-glutamate formiminohydrolase | Formamide + L-Glutamate -> N-Formimino-L-glutamate + H2O | cytosol | 3.5.3.8 | EP10_03080 | -
5-Formiminotetrahydrofolate:L-glutamate N-formiminotransferase | 5-Formiminotetrahydrofolate + L-Glutamate <-> N-Formimino-L-glutamate + Tetrahydrofolate | cytosol | 2.1.2.5 | KFX36693.1 and KFX36471.1 and EP10_01300 | -
1-(5-phospho-D-ribosyl)-ATP:diphosphate phospho-alpha-D-ribosyl-transferase | ATP + PRPP -> H+ + PPi + Phosphoribosyl-ATP | cytosol | 2.4.2.17 | (KFX32323.1 and KFX32324.1 and EP10_13060) or EP10_13065 | -
Phosphoribosyl-ATP pyrophosphohydrolase | H2O + Phosphoribosyl-ATP -> 2 H+ + PPi + Phosphoribosyl-AMP | cytosol | 3.6.1.31 | KFX32316.1 and EP10_13025 | -
1-(5-phospho-D-ribosyl)-AMP 1,6-hydrolase | H2O + Phosphoribosyl-AMP <-> phosphoribosylformiminoaicar-phosphate | cytosol | 3.5.4.19 | KFX32316.1 and EP10_13025 | -
N-(5'-Phospho-D-ribosylformimino)-5-amino-1- (5''-phospho-D-ribosyl)-4-imidazolecarboxamide ketol-isomerase | H+ + phosphoribosylformiminoaicar-phosphate <-> phosphoribulosylformimino-AICAR-phosphate | cytosol | 5.3.1.16 | EP10_13035 or KFX32318.1 | -
R04558 | L-Glutamine + phosphoribulosylformimino-AICAR-phosphate -> AICAR + D-erythro-imidazol-glycerol-phosphate + L-Glutamate + 2 H+ | cytosol | 4.1.3.-, 2.4.2.-, 4.3.2.10 | EP10_13040 and EP10_13030 | -
D-erythro-1-(Imidazol-4-yl)glycerol 3-phosphate hydro-lyase | D-erythro-imidazol-glycerol-phosphate -> H2O + imidazole acetol-phosphate | cytosol | 4.2.1.19 | (EP10_13050 and KFX32321.1) or EP10_01515 | -
L-Histidinol-phosphate phosphohydrolase | H2O + L-histidinol-phosphate -> L-Histidinol + Phosphate | cytosol | 3.1.3.15 | EP10_13860 and EP10_12105 | -
L-Histidinol:NAD+ oxidoreductase | L-Histidinol + NAD <-> L-Histidinal + H+ + NADH | cytosol | 1.1.1.23 | (EP10_13055 and KFX32322.1) or (EP10_13055 and KFX32322.1) | -
L-histidinal:NAD+ oxidoreductase | L-Histidinal + H2O + NAD -> 2 H+ + L-Histidine + NADH | cytosol | 1.1.1.23 | (EP10_13055 and KFX32322.1) or (EP10_13055 and KFX32322.1) | -
L-histidine ammonia-lyase (urocanate-forming) | L-Histidine -> NH3 + Urocanate | cytosol | 4.3.1.3 | EP10_03315 and KFX35657.1 | -
4,5-Dihydro-4-oxo-5-imidazolepropanoate hydro-lyase | 4-Imidazolone-5-propanoate + H+ <-> H2O + Urocanate | cytosol | 4.2.1.49 | (KFX32773.1 and EP10_11420) or (KFX33155.1 and KFX31173.1) | -
beta-Alanyl-N(pai)-methyl-L-histidine hydrolase | Anserine + H2O <-> 1-Methylhistidine + beta-Alanine | cytosol | 3.4.13.20, 3.4.13.5 | KFX34311.1 | -
4-imidazolone-5-propanoate amidohydrolase | 4-Imidazolone-5-propanoate + H2O + H+ -> N-Formimino-L-glutamate | cytosol | 3.5.2.7 | (KFX32774.1 and EP10_11425) or (EP10_17840 and KFX31047.1 and KFX32990.1) | -
N-Formyl-L-aspartate amidohydrolase | N-Formyl-L-aspartate + H2O <-> L-Aspartate + Formate | cytosol | 3.5.1.15, 3.5.1.8 | EP10_11070 | -
Imidazole acetaldehyde:NAD+ oxidoreductase | H2O + Imidazole acetaldehyde + NAD -> 2 H+ + 4-Imidazoleacetate + NADH | cytosol | 1.2.1.3 | KFX35753.1 and EP10_03375 and KFX31007.1 and EP10_02870 and KFX31370.1 and KFX34696.1 and KFX35669.1 and EP10_18170 | -

Subsystem: Histidine metabolism